Reaction: hydrogen sulfide + 3 an oxidized ferredoxin [iron-sulfur] cluster = 3 a reduced ferredoxin [iron-sulfur] cluster + sulfite
Not balanced or not checked.

The same reaction in each source database:
- ModelSEED: H2S + 3 Oxidizedferredoxin = Sulfite + 3 Reducedferredoxin

Names: Sulfite Reductase (Ferrodoxin); JM_Cre_396; assimilatory sulfite reductase (ferredoxin)
EC numbers: 1.8.7.1 (assimilatory sulfite reductase (ferredoxin))
Source identifiers: ModelSEED rxn34007
MetaNetX MNXR180497
